Heptanoic Acids
Rattus norvegicus, Comparative Toxicogenomics Database, MeSH D006538

Effects on cell and tissue processes:
- [paclobutrazol affects fatty acid metabolic process] which results in decreased abundance of Heptanoic Acids, in Urine (PMID 35298131)
